Rhodopsin-gamma (Rhodopsin-gamma (Nonolfactory) GPCRs)
Signalling relations curated in SPIKE. Organism: Homo sapiens.

Family with members: GALR2, CCR9, CXCR6, CCR2, SCARA3, RXFP3, ACKR3, ACKR4, CCR10, GPR32, CMKLR2, APLNR, AGTR2, AGTR1, OPRL1, LTB4R, OPRM1, CMKLR1, OPRD1, CCRL2, OPRK1, CCR7, CCR6, ACKR5, ACKR2, CCR8, CCR5, FPR1, GPR15, LTB4R2, MCHR2, CCR3, FPR3, CCR4, FPR2, GALR1, XCR1, CXCR3, NPBWR2, CCR1, NPBWR1, CX3CR1, MCHR1, GPR25, SSTR5, PTGDR2, CXCR5, CXCR4, BDKRB2, SSTR4, SSTR3, BDKRB1, SSTR2, SSTR1, GALR3, CXCR2
Member of: Rhodopsin (family)